HPX (Homo sapiens): relations recorded in Comparative Toxicogenomics Database
Gene-to-gene relations here were derived automatically, often by joining two papers through a shared chemical. They need not mean that one gene acts on the other.

HPX has its expression controlled by TP53 [PMID 15016801].
HPX has its state changed by ABCB1 [PMID 23896426, 25728017]; ABCG2 [PMID 23896426, 37660740]; ALAD [PMID 16341691, 19515364, 20510440, 23896426, 30025905, 30081045]; ALDH2 [PMID 23896426, 28212632]; ATOX1 [PMID 23896426, 32278528]; ATP7A [PMID 11350187, 14985339, 15467011, 15923132, 21336677, 23345593 and 5 more]; ATP7B [PMID 16549536, 23896426, 24368744, 24522273, 32278528]; BACH1 [PMID 23896426, 36096218]; CA1 [PMID 23720494, 23896426]; CLDN3 [PMID 23053666, 23896426]; CLDN4 [PMID 23053666, 23896426]; EGF [PMID 1502195, 23896426]; ESR1 [PMID 23896426, 31689473]; GCLC [PMID 23896426]; GCLM [PMID 23896426, 25728017]; GSTT1 [PMID 23896426, 25728017]; HECTD4 [PMID 23896426, 28212632]; HSPA1B [PMID 16513158, 23896426]; IFNA1 [PMID 16005709, 23896426]; IFNA13 [PMID 16005709, 23896426]; IFNG [PMID 19306086, 23896426]; IL1A [PMID 1502195, 9278552, 23896426]; IL1B [PMID 1502195, 23896426]; IL6 [PMID 16513158, 20471814, 21333594, 23896426]; LEP [PMID 10965932, 23896426].
HPX has its state changed by MCOLN1 [PMID 20864526, 23896426]; MIR182 [PMID 22045813, 23896426]; MIR183 [PMID 22045813, 23896426]; MIR96 [PMID 22045813, 23896426]; MT1A [PMID 22995156, 23896426]; MT2A [PMID 20303360, 21328412, 22005883, 23896426]; MTHFR [PMID 23896426, 24583748]; MYL2 [PMID 23896426, 28212632]; NBDY [PMID 23720494, 23896426]; NGB [PMID 19154338, 23896426]; OGA; PPCDC [PMID 23720494, 23896426]; PSEN1 [PMID 21239495, 23896426]; SCO1 [PMID 21563821, 23896426]; SCO2 [PMID 21563821, 23345593, 23896426]; SELENBP1 [PMID 23720494, 23896426]; SLC11A2 [PMID 12388109, 19306086, 22562489, 23896426, 25483413, 28904291]; SLC30A1 [PMID 18615482, 23896426]; SLC30A2 [PMID 17065149, 17126599, 17349999, 19494234, 19496757, 23896426]; SLC30A3 [PMID 17349999, 23896426]; SLC30A5 [PMID 17234632, 23896426]; SLC30A8 [PMID 16984975, 23896426]; SLC31A1 [PMID 23896426, 25594011, 32278528]; SLC31A2 [PMID 23896426, 24522273]; SLC39A1 [PMID 11301334, 12888280, 14525987, 15322118, 17126599, 23896426 and 1 more].
HPX has its state changed by SLC39A14 [PMID 23896426, 28904291]; SLC39A4 [PMID 12801924, 14709598, 15322118, 17126599, 17202136, 23896426]; SLC39A6 [PMID 12839489, 17126599, 18272141, 23896426]; SLC39A8 [PMID 18390834, 22345571, 23896426, 26102734, 34822840]; SLC47A1 [PMID 23896426, 27871888]; SLC47A2 [PMID 23896426, 27871888]; SLC4A7 [PMID 17687451, 23896426]; SLC8A1 [PMID 10329968, 23896426]; SMIM1 [PMID 23720494, 23896426]; STIM1 [PMID 23896426, 24953315]; TNF [PMID 7532385, 16513158, 19306086, 22345571, 23896426]; TRPC1 [PMID 23896426, 24953315]; TRPM7 [PMID 23896426, 30770447, 32080757]; TRPV5 [PMID 23896426, 23968883]; TRPV6 [PMID 21146870, 23896426, 23968883]; VDR [PMID 19515364, 20692022, 23433214, 23896426].
HPX is affected by 2,3,7,8-tetrachlorodibenzodioxine [PMID 15703262, 21632981, 28213091]; 3,3',5,5'-tetrabromobisphenol A [PMID 31675489]; 5-fluorouracil; Copper; Gold [PMID 36057382]; Licochalcone B [PMID 33647349]; Mercury [PMID 22030286]; N(alpha)-methyl-L-tryptophan [PMID 31054353]; N-Nitrosopyrrolidine [PMID 32234424]; O-methyleugenol [PMID 32234424]; Zinc deficiency; acrylamide [PMID 32763439]; aflatoxin B1 [PMID 20106945, 28458013]; aldehyde [PMID 25014914]; all-trans-retinoic acid [PMID 31600526]; amphotericin B [PMID 28534445]; aristolochic acid A [PMID 33212167]; atazanavir sulfate [PMID 33819548]; belinostat [PMID 27188386]; benzo[a]pyrene [PMID 27901495, 32234424]; beta-naphthoflavone [PMID 19737606]; bisphenol A [PMID 31675489]; butanal [PMID 26079696]; cadmium atom; chenodeoxycholic acid [PMID 33819548].
HPX is affected by cisplatin [PMID 27392435]; copper(II) sulfate [PMID 19549813]; cyclosporin A [PMID 20106945, 33819548]; decabromodiphenyl ether [PMID 31675489]; deoxycholic acid [PMID 33819548]; entinostat [PMID 27188386]; enzyme inhibitor [PMID 23301498]; fluoride salt [PMID 25556215]; glycochenodeoxycholic acid [PMID 33819548]; glycocholic acid [PMID 33819548]; glycodeoxycholic acid [PMID 33819548]; lead(0); nefazodone [PMID 33819548]; nickel atom; olanzapine [PMID 25821032]; paracetamol [PMID 29067470, 33819548]; pentanal [PMID 26079696]; phenobarbital [PMID 35881160]; propanal [PMID 26079696]; silicon dioxide [PMID 25895662]; sodium arsenite [PMID 29301061, 36209798, 37682722]; tartrazine [PMID 33819548]; triclosan [PMID 30510588]; tris(2-chloroethyl) phosphate [PMID 29143341]; troglitazone [PMID 25572481].
HPX is affected by valproic acid [PMID 25064622, 25979313, 29154799].